An enzyme

Reaction
- GDP-alpha-D-mannose + dolichyl phosphate = GDP + dolichyl beta-D-mannosyl phosphate

Reactions in KEGG
- GDP-mannose + Dolichyl phosphate <=> GDP + Dolichyl phosphate D-mannose (R01009)

Substrates
- GDP-alpha-D-mannose; dolichyl phosphate

Products
- GDP; dolichyl beta-D-mannosyl phosphate

Pathways
- N-Glycan biosynthesis (map00510)
- Metabolic pathways (map01100)

The enzyme described above: dolichyl-phosphate beta-D-mannosyltransferase
EC 2.4.1.83
Class: Transferases > Glycosyltransferases > Hexosyltransferases
Systematic name: GDP-mannose:dolichyl-phosphate beta-D-mannosyltransferase
Also called: GDP-Man:DolP mannosyltransferase; dolichyl mannosyl phosphate synthase; dolichyl-phospho-mannose synthase; GDP-mannose:dolichyl-phosphate mannosyltransferase; guanosine diphosphomannose-dolichol phosphate mannosyltransferase; dolichol phosphate mannose synthase; dolichyl phosphate mannosyltransferase; dolichyl-phosphate mannose synthase; GDP-mannose-dolichol phosphate mannosyltransferase; GDP-mannose-dolichylmonophosphate mannosyltransferase; mannosylphosphodolichol synthase; mannosylphosphoryldolichol synthase

Comment
- Acts only on long-chain polyprenyl phosphates and alpha-dihydropolyprenyl phosphates that are larger than C35.

Orthologs
- dolichol-phosphate mannosyltransferase (DPM1, K00721): human DPM1; budding yeast DPM1; Arabidopsis DPMS1

History
- EC 2.4.1.83 created 1976, modified 1983

References
- Babczinski P et al. Yeast mannosyl transferases requiring dolichyl phosphate and dolichyl phosphate mannose as substrate. Partial purification and characterization of the solubilized enzyme. Eur J Biochem 105:509-15 (1980) PMID:6989607
- Bretthauer RK et al. Enzymatic transfer of mannose from guanosine diphosphate mannose to dolichol phosphate in yeast (Hansenula holstii). A possible step in mannan synthesis. Biochim Biophys Acta 304:736-47 (1973) PMID:4726855
- Haselbeck A. Purification of GDP mannose:dolichyl-phosphate O-beta-D-mannosyltransferase from Saccharomyces cerevisiae. Eur J Biochem 181:663-8 (1989) PMID:2659345
- Palamarczyk G et al. Specificity of solubilized yeast glycosyl transferases for polyprenyl derivatives. Eur J Biochem 105:517-23 (1980) PMID:6445267
- Richards JB and Hemming FW. The transfer of mannose from guanosine diphosphate mannose to dolichol phosphate and protein by pig liver endoplasmic reticulum. Biochem J 130:77-93 (1972) PMID:4655455
